Curated chemical-gene interactions, Comparative Toxicogenomics Database
Organism: Gallus gallus

Interactions in context:
- the compound binds to and results in increased activity of AR protein (PMID 33049310)
- the compound binds to and results in increased activity of ESR1 protein (PMID 33049310)

Compound: 2,4-dihydroxybenzophenone (MeSH C121479)
